L-methionine biosynthesis via de novo pathway in Rickettsia conorii (strain ATCC VR-613 / Malish 7)

Class: Amino-acid biosynthesis

Sub-pathway: L-homoserine from L-aspartate
Step 1 of 3: Aspartokinase, gene lysC (RC1164), UniProt Q92GF9, EC 2.7.2.4
  L-aspartate + ATP = 4-phospho-L-aspartate + ADP [RHEA:23776]
Step 2 of 3: Aspartate-semialdehyde dehydrogenase, gene asd (RC0430), UniProt Q92IJ0, EC 1.2.1.11
  L-aspartate 4-semialdehyde + phosphate + NADP(+) = 4-phospho-L-aspartate + NADPH + H(+) [RHEA:24284]
  Function: Catalyzes the NADPH-dependent formation of L-aspartate-semialdehyde (L-ASA) by the reductive dephosphorylation of L-aspartyl-4-phosphate.
  Evidence for the pathway: by sequence model
